# T cell receptor alpha locus at 14q11.2
Organism: Homo sapiens
Source: HGNC, mainclass

Members (50):
- TRA, TRAC, TRAJ3, TRAJ31, TRAJ42, TRAV1-1, TRAV1-2, TRAV10, TRAV12-1, TRAV12-2, TRAV12-3, TRAV13-1, TRAV13-2, TRAV14DV4, TRAV16, TRAV17, TRAV18, TRAV19, TRAV2, TRAV20, TRAV21, TRAV22, TRAV23DV6, TRAV24, TRAV25, TRAV26-1, TRAV26-2, TRAV27, TRAV29DV5, TRAV3, TRAV30, TRAV34, TRAV35, TRAV36DV7, TRAV38-1, TRAV38-2DV8, TRAV39, TRAV4, TRAV40, TRAV41, TRAV5, TRAV6, TRAV7, TRAV8-1, TRAV8-2, TRAV8-3, TRAV8-4, TRAV8-6, TRAV9-1, TRAV9-2